MNXR199718: reaction in the MetaNetX namespace

Reaction: (16S,17S)-epoxy-(4Z,7Z,10Z,12E,14E,19Z)-docosahexaenoic acid (MNXM1363829) + H2O (WATER) = protectin D1 (MNXM64518)
Mass and charge balanced.
Compounds:
- (16S,17S)-epoxy-(4Z,7Z,10Z,12E,14E,19Z)-docosahexaenoic acid (MNXM1363829; chebi:140225), C22H30O3, charge 0, SMILES CC/C=C\C[C@@H]1O[C@H]1/C=C/C=C/C=C\C/C=C\C/C=C\CCC(=O)O
- H2O (WATER; mnx:WATER), H2O, charge 0, SMILES [H]O[H]
- protectin D1 (MNXM64518; chebi:138655), C22H32O4, charge 0, SMILES CC/C=C\C[C@H](O)/C=C\C=C\C=C\[C@H](O)C/C=C\C/C=C\CCC(=O)O

The same reaction in each source database:
- MetaCyc RXN-23024: (16S,17S)-epoxy-protectin + H2O => protectin D1
